MNXR159275: 2-lysophosphatidylcholine O-acyl transferase (18:2(9Z,12Z)/22:5(7Z,10Z,13Z,16Z,19Z))

Reaction: 1-18:2(9Z,12Z)-2-lysophosphatidylcholine + (7Z,10Z,13Z,16Z,19Z)-docosapentaenoyl-CoA = Phosphatidylcholine(18:2(9Z,12Z)/22:5(7Z,10Z,13Z,16Z,19Z)) + CoA
Not balanced or not checked.
Compounds:
- 1-18:2(9Z,12Z)-2-lysophosphatidylcholine (MNXM1091653; biggM:1agpc182)
- (7Z,10Z,13Z,16Z,19Z)-docosapentaenoyl-CoA (MNXM1092903; biggM:docos710131619coa)
- Phosphatidylcholine(18:2(9Z,12Z)/22:5(7Z,10Z,13Z,16Z,19Z)) (MNXM1093790; biggM:pc182n6225n3)
- CoA (MNXM727276; chebi:57287), C21H32N7O16P3S, charge -4, SMILES CC(C)(COP(=O)([O-])OP(=O)([O-])OC[C@H]1O[C@@H](N2C=NC3=C2N=CN=C3N)[C@H](O)[C@@H]1OP(=O)([O-])[O-])[C@@H](O)C(=O)NCCC(=O)NCCS

The same reaction in each source database:
- BiGG LPCAT_LNA_DPA_sn2_c (2-lysophosphatidylcholine O-acyl transferase (18:2(9Z,12Z)/22:5(7Z,10Z,13Z,16Z,19Z))): Coenzyme A + Phosphatidylcholine(18:2(9Z,12Z)/22:5(7Z,10Z,13Z,16Z,19Z)) = 1-18:2(9Z,12Z)-2-lysophosphatidylcholine + (7Z,10Z,13Z,16Z,19Z)-docosapentaenoyl-CoA
